MNXR184760: beta-amyrin 6beta-monooxygenase

Reaction: beta-amyrin + Reduced flavin + O2 = Flavin + daturadiol + H2O
Not balanced or not checked.
Compounds:
- beta-amyrin (MNXM1077; chebi:10352), C30H50O, charge 0, SMILES CC1(C)CC[C@]2(C)CC[C@]3(C)C(=CC[C@@H]4[C@@]5(C)CC[C@H](O)C(C)(C)[C@@H]5CC[C@]43C)[C@@H]2C1
- Reduced flavin (MNXM728242; seedM:cpd21035), C12H11N4O2*, charge 0, SMILES [*]N1C2=CC(C)=C(C)C=C2NC2C(=O)NC(=O)N=C21
- O2 (MNXM735438; chebi:15379), O2, charge 0, SMILES O=O
- Flavin (MNXM729101; seedM:cpd11630), C12H9N4O2*, charge 0, SMILES [*]N1C2=CC(C)=C(C)C=C2N=C2C(=O)NC(=O)N=C21
- daturadiol (MNXM745653; chebi:138955), C30H50O2, charge 0, SMILES CC1(C)CC[C@]2(C)CC[C@]3(C)C(=CC[C@@H]4[C@@]5(C)CC[C@H](O)C(C)(C)[C@@H]5[C@H](O)C[C@]43C)[C@@H]2C1
- H2O (WATER; mnx:WATER), H2O, charge 0, SMILES [H]O[H]
EC numbers: 1.14.14.64 (beta-amyrin 6beta-monooxygenase)

The same reaction in each source database:
- ModelSEED rxn42703: O2 + beta-Amyrin + Reduced flavin = H2O + H+ + Flavin + 6beta-hydroxy-beta-amyrin
